Membrane Lipid Metabolism (Glycolipid biosynthesis) in an organism that the file does not name
Subsystem of OptFlux repository model iAK692, a genome-scale metabolic model of an organism that the file does not name. It holds 4 reactions and 2 genes.

reaction | equation | compartment | EC | gene rule | PMID
SP0682 | phosphatidic-acid + H2O → 1,2-diacylglycerol + phosphate | cytosol | 3.1.3.4 | unknown gene | -
SP0583 | 1,2-diacylglycerol + UDP-D-glucose → UDP + monoglucosyldiacylglycerol | cytosol | 2.4.1.157 | SPLC1_S061020 | -
SP0584 | monoglucosyldiacylglycerol → monogalactosyldiacylglycerol | cytosol | 2.4.1.46 | unknown gene | -
SP0585 | monogalactosyldiacylglycerol + UDP-galactose → UDP + digalactosyldiacylglycerol | cytosol | - | SPLC1_S034000 | -

Genes: SPLC1_S061020, SPLC1_S034000